Triglycerides
Clarias gariepinus, Comparative Toxicogenomics Database, MeSH D014280

Effects on cell and tissue processes:
- [[beta-Glucans co-treated with Chlorpyrifos] results in decreased triglyceride homeostasis] which results in increased abundance of Triglycerides, in Serum (PMID 32500495)
- Biological Products inhibits the reaction [[Chlorpyrifos results in decreased triglyceride homeostasis] which results in increased abundance of Triglycerides], in Serum (PMID 32500495)
- [Chlorpyrifos results in decreased triglyceride homeostasis] which results in increased abundance of Triglycerides, in Serum (PMID 32500495)
